# Quinupristin
KEGG compound C08032

[Properties]
Formula: C53H67N9O10S
Exact mass: 1021.4732
Mol weight: 1022.2184

[Comment]
Same as: D00852

[Cross-references]
CAS: 120138-50-3
PubChem: 10232
ChEBI: 8732
NIKKAJI: J492.986A
